Gene cluster studied by experiment.
Organism: Bacteroides ovatus
Genome: AAXF02000051.1, 82282-90818
Loci: BACOVA_03379-BACOVA_03382
Evidence: microarray
PMID: 22205877

Genes in order:

BACOVA_03379, 1-1404 (-): CAZyme, GH144
BACOVA_03380, 1423-3762 (-): CAZyme, GH3
BACOVA_03381, 3875-5407 (-): SusD family protein
BACOVA_03382, 5472-8537 (-): transporter, TC 1.B.14.6.1

The entry described above is pectin degradation locus of Bacteroides ovatus (PUL0420).